Pathway figure: Necroptotic signaling mechanisms and outcomes in ALS
Paper: Catching a killer: Mechanisms of programmed cell death and immune activation in Amyotrophic Lateral Sclerosis. Dylan V Neel, et al. Immunol Rev. ;311(1):130-150. PMC9489610, F5
Automatic matches of the figure's words to Homo sapiens gene names (unchecked): SOD1, OPTN, TBK1, RIPK1, MLKL, RIPK3, FADD, CASP8

Caption: (A) Triggers of necroptosis in the context of ALS include aggregated proteins such as TDP-43 and mutant SOD1 (ALS), as well as mutations in negative repressors of the RIPK1 pathway such as optineurin (OPTN) and TBK1. There is evidence to suggest (B) neurons, astrocytes and microglia undergo necroptosis in the context of ALS. However, the strongest evidence points to (C) oligodendrocytes as the chief cells executing necroptosis in ALS. Stimulation of TNFR1 by TNF promotes the formation of an intracellular signaling complex where the death domains (DD) of trimerized TNFR1 binds the DD-containing proteins: TRADD and receptor-interacting serine/threonine-protein kinase 1 (RIPK1). TRADD helps to recruit a number of RIPK1 regulators, including OPTN and TBK1. In situations of caspase-8 down regulation or inhibition, RIPK1 is auto phosphorylated and dimerizes via its C-terminal death domain. This dimerization promotes RIPK3 activation and the subsequent formation of the necrosome (complex IIb) comprised of RIPK1, FADD, Casp8, RIPK3 and mixed-lineage kinase domain-like pseudokinase (MLKL). (D) This complex enables (i) p-MLKL to insert and oligomerize in plasma membrane and iii) execute overt necroptotic cell death. As in other forms of programmed necrosis, release of DAMPs and intracellular contents serves to recruit and activate peripheral immune cells and promote gliosis. In the case of necroptosis in oligodendrocytes, this leads to demyelination and perhaps contributing to the progressive axon loss observed in ALS.
